Pathway: lipid IV(A) biosynthesis
Organism: Anaeromyxobacter sp. (strain Fw109-5)

Class: Glycolipid biosynthesis

Sub-pathway: lipid IV(A) from (3R)-3-hydroxytetradecanoyl-[acyl-carrier-protein] and UDP-N-acetyl-alpha-D-glucosamine
Step 1 of 6: Acyl-[acyl-carrier-protein]--UDP-N-acetylglucosamine O-acyltransferase, gene lpxA (Anae109_1124), UniProt A7H9D6, EC 2.3.1.129
  a (3R)-hydroxyacyl-[ACP] + UDP-N-acetyl-alpha-D-glucosamine = a UDP-3-O-[(3R)-3-hydroxyacyl]-N-acetyl-alpha-D-glucosamine + holo-[ACP] [RHEA:67812]
  Location: Cytoplasm
  Function: Involved in the biosynthesis of lipid A, a phosphorylated glycolipid that anchors the lipopolysaccharide to the outer membrane of the cell.
  Evidence for the pathway: by sequence model
Step 2 of 6: UDP-3-O-acyl-N-acetylglucosamine deacetylase, gene lpxC (Anae109_1001), UniProt A7H914, EC 3.5.1.108
  a UDP-3-O-[(3R)-3-hydroxyacyl]-N-acetyl-alpha-D-glucosamine + H2O = a UDP-3-O-[(3R)-3-hydroxyacyl]-alpha-D-glucosamine + acetate [RHEA:67816]
  Cofactors: Zn(2+)
  Function: Catalyzes the hydrolysis of UDP-3-O-myristoyl-N-acetylglucosamine to form UDP-3-O-myristoylglucosamine and acetate, the committed step in lipid A biosynthesis.
  Evidence for the pathway: by sequence model
Step 6 of 6: Tetraacyldisaccharide 4'-kinase, gene lpxK (Anae109_2580), UniProt A7HDI5, EC 2.7.1.130
  a lipid A disaccharide + ATP = a lipid IVA + ADP + H(+) [RHEA:67840]
  Function: Transfers the gamma-phosphate of ATP to the 4'-position of a tetraacyldisaccharide 1-phosphate intermediate (termed DS-1-P) to form tetraacyldisaccharide 1,4'-bis-phosphate (lipid IVA).
  Evidence for the pathway: by sequence model
